General mechanisms of NLR transcript regulation described in this review
Transcript‐level expression control of plant NLR genes. Yan Lai, et al. Mol Plant Pathol. 2018 May;19(5):1267-1281. PMC6638128, F1

General mechanisms of NLR transcript regulation described in this review. (A) General flow of genetic information from chromatin‐associated genomic DNA through transcription and transcript processing to mature mRNAs, and from mRNAs via translation to NLR proteins. CC, coiled coil; LRR, leucine‐rich repeat; NB, nucleotide‐binding site; TIR, Toll Interleukin‐1 Receptor domain. (B) Post‐translational histone modifications associated with active transcription. H3K4me3, H3K36me2, H3K36me3 and H2ub1 levels positively correlate with transcript levels of some NLRs. In Arabidopsis, the H3K4 and H3K36 methyltransferase ATXR7/MOS9 and the H2 ubiquitylases HUB1 and HUB2 are known to promote high levels of these epigenetic marks. Although not shown for NLR loci so far, some post‐translational histone modifications, such as H3K4me3, can be inducible during pathogen defence. Post‐translational modifications shown in this figure are not meant to be present at the exact location indicated, but rather in the genomic area of the NLR gene. (C) Transposon‐associated silencing marks. Transposon insertions can recruit epigenetic marks silencing their expression into the context of NLR genes, where these marks can have suppressive effects on NLR transcription (or other expression‐related processes; see G). At some NLR loci, the levels of these silencing marks, such as 5mC or H3K9me2, decrease after defence induction. In Arabidopsis, H3K9me2 is established by the SUVH (Suppressor of variegation homologue) 4, 5 and 6 H3 methyltransferases, whereas 5mC is established by the RNA‐directed DNA methylation (RdDM) pathway and maintained by the MET1, CMT2 or CMT3 DNA methyltransferases. How these marks are removed during defence induction is not known. (D) Regulatory transcription factors (TFs), such as WRKYs, can affect the transcript levels of certain NLRs. A broad role of WRKYs in NLR transcription is likely, as their binding sites are enriched in the promoters of Arabidopsis NLRs. Many WRKY TFs are known to be controlled by defence signals and can play activating or suppressing roles in defence gene expression. (E, F) Expression of a large number of NLRs is known to be affected by alternative splicing. This process can result in the inclusion of alternative exons (E) or retained introns (F) in the respective mRNAs. Either one of these processes can lead to the inclusion of in‐frame premature termination codons (PTCs), which may result in truncated NLR proteins and/or recruit the respective transcripts to the nonsense‐mediated decay (NMD) RNA degradation pathway. In at least some cases, truncated NLRs generated by alternative splicing are probably functional by associating with full‐length NLRs or acting as downstream signalling components. Defence‐associated suppression of NMD can lead to increased abundance of some NLR isoforms, probably resulting in heightened states of immunity. (G) An increasing number of NLRs are found to be regulated by alternative polyadenylation. In the case of Arabidopsis RPP7, a transposon recruited the silencing mark H3K9me2 into the first intron of this NLR gene. High levels of H3K9me2 in this area suppress the use of a proximal polyadenylation site and promote the production of full‐length RPP7 coding mRNAs. Reduced levels of H3K9me2 caused by defence induction or mutations in the EDM2 gene lead to enhanced use of the proximal polyadenylation site, increased levels of a prematurely terminated non‐coding transcript and, consequently, reduced levels of full‐length RPP7 coding transcripts. Alternative polyadenylation can be combined with alternative splicing by the differential inclusion of alternative terminal exons, as in RPP7. (A–G) Basic graphical elements used in these panels are defined in (A). Features specifically important or unique for the respective mechanisms are shown in red. TE, transposable element; alt, alternative exon; Defence, defence‐inducing signals; thin pointed arrows, activating interactions; thin blunt arrows, suppressing interactions. (H) MicroRNA (miRNA)‐triggered cascades of secondary phased small interfering RNAs (phasiRNAs). In several cases, miRNAs targeting conserved regions in NLR transcripts were shown to serve as initial triggers (short red horizontal lines) of secondary phasiRNA (short blue horizontal lines) cascades, which comprehensively mediate post‐transcriptional co‐silencing of NLR gene families. On association with primary target NLR transcripts (e.g. NLRs a, b and c in the figure), these miRNAs trigger the production of phasiRNAs which amplify and diversify the initial trigger and reinforce the silencing of the primary NLR targets (e.g. NLRs a, b and c), but also secondary NLR targets (e.g. NLRs x, y and z). Consequently, the secondary phasiRNAs target a wider set of NLR transcripts than the initial miRNA trigger. Such NLR silencing cascades can be suppressed by microbial RNA silencing suppressors resulting in enhanced immunity.
